Cenicriviroc mesylate (USAN)
KEGG drug D09879

[Properties]
* Formula: C41H52N4O4S. CH4SO3
* Exact mass: 792.3590
* Mol weight: 793.05

[Efficacy]
* Antiviral, C-C chemokine receptor (CCR) antagonist

[Targets]
* CCR5 (CD195)
* CCR2 (CD192)

[Pathways of the targets]
* Cytokine-cytokine receptor interaction (hsa04060)
* Chemokine signaling pathway (hsa04062)
* Endocytosis (hsa04144)

[Classification]
* Target-based classification of drugs > Signaling molecules and receptors > Cytokine receptors > Chemokine receptors > CCR2 (CD192)
* Target-based classification of drugs > Signaling molecules and receptors > Cytokine receptors > Chemokine receptors > CCR5 (CD195)
* Antimicrobials > Antivirals > Entry, fusion or uncoating inhibitor > CCR5 antagonist

[Comment]
* Treatment of HIV infection and arthritis
* Chemical structure group: DG01264

[Cross-references]
* CAS: 497223-28-6
* PubChem: 135626632
* LigandBox: D09879
